Organism: Escherichia coli K-12 MG1655
EC: 7.1.1.-
Location: Cell inner membrane; Multi-pass membrane protein
General function: Involved in oxidation-reduction process
Specific function: NDH-1 shuttles electrons from NADH, via FMN and iron- sulfur (Fe-S) centers, to quinones in the respiratory chain. The immediate electron acceptor for the enzyme in this species is believed to be ubiquinone. Couples the redox reaction to proton translocation (for every two electrons transferred, four hydrogen ions are translocated across the cytoplasmic membrane), and thus conserves the redox energy in a proton gradient. This subunit may bind ubiquinone

## Reactions
Ubiquinol-8 + Acceptor <=> Ubiquinone-1 + Reduced acceptor
a menaquinone + 4 Hydrogen ion + NADH => a menaquinol + NAD
4 Hydrogen ion + Menaquinone 8 + NADH => Menaquinol 8 + NAD + 3 Hydrogen ion
NADH + Ubiquinone-1 <=> NAD + Ubiquinol-8

## Metabolites
2-Demethylmenaquinol 8; 2-Demethylmenaquinone 8; Hydrogen ion; Hydroquinone; Menaquinol 8; NAD; NADH; Quinone; Ubiquinol-1; Ubiquinol-8; Ubiquinone-1; Ubiquinone-8

## Gene Ontology
Component: cell part; membrane
Process: metabolic process; oxidation reduction

## References
PMID 9278503, PMID 15919996, PMID 16738553, PMID 7690854, PMID 9205837

Protein: NADH-quinone oxidoreductase subunit H (nuoH, b2282, UniProt P0AFD4); also called NADH dehydrogenase I subunit H, NDH-1 subunit H, NUO8